Organism: Homo sapiens
Source: Almen2009, classes

Members (10):
- ACVR1, ACVR1B, ACVR1C, ACVR2A, ACVR2B, AMHR2, BMPR1A, BMPR2, TGFBR1, TGFBR2

Category: Act.TGFB;Kinase